darexaban
Homo sapiens, Comparative Toxicogenomics Database, MeSH C569750

Darexaban results in decreased activity of protein:
- F10 (PMID 21995444)
